# ETR1 (Enoyl-[acyl-carrier-protein] reductase 1, mitochondrial, Q8WZM3), Candida tropicalis

Lipid metabolism enzyme curated in SwissLipids (SLP:000001783). Curated reactions: 2.

- 1 NADPH + 1 (2E,4E)-hexadienoyl-CoA + 1 H+ => 1 NADP+ + 1 (4E)-hexenoyl-CoA [RHEA:54909]
- (2E)-hexenoyl-CoA + NADPH + H+ => hexanoyl-CoA + NADP+ [RHEA:44957]